ammodytin L
Mus musculus, Comparative Toxicogenomics Database, MeSH C065419

Ammodytin L analog results in increased activity of protein:
- Casp3 (PMID 23266427)

Effects on cell and tissue processes:
- ammodytin L analog results in increased apoptotic DNA fragmentation, in Motor Neurons, Cell Line, Tumor (PMID 23266427)
- ammodytin L analog results in increased arachidonic acid secretion, in Motor Neurons, Cell Line, Tumor (PMID 23266427)
- ammodytin L analog results in increased cell death, in Motor Neurons, Cell Line, Tumor (PMID 23266427)
- methyl indoxam inhibits the reaction [ammodytin L analog results in increased cell death], in Motor Neurons, Cell Line, Tumor (PMID 23266427)
- ammodytin L analog affects regulation of mitochondrial membrane potential, in Motor Neurons, Cell Line, Tumor (PMID 23266427)
